Signaling pathway of NOD1/2 and most TLRs are interconnected through complex pathways
Modulation of the Nod-like receptors NOD1 and NOD2: A Chemist’s Perspective. Elizabeth A. D’Ambrosio, et al. Bioorg Med Chem Lett. ;29(10):1153-1161. PMC7679954, Figure 1

The signaling pathway of NOD1/2 and most TLRs are interconnected through complex pathways. Once stimulated with microbial ligands, NOD1 and NOD2 associate with RIP2 via a CARD-CARD interaction. This sets off the downstream cascade that can activate NF-κB by releasing P65/P50 subunit for entry into the nucleus and/or activation of AP1, resulting in the release of proinflammatory cytokines and chemokines. RIP2, receptor-interacting protein 2; LRR domain, leucine rich repeat—purple square and crescents; NBD, nucleotide-binding domain—green square; CARD, caspase recruitment domain—blue square; TIR, toll/interleukin-1R receptor—oranges

Automatic matches of the figure's words to Homo sapiens gene names (unchecked): NOD1, NOD2, JUN
